PKP1: innate immunity interactions
Curated in InnateDB. Organism: Homo sapiens.

BMI1 physically associates with PKP1 (physical association). coimmunoprecipitation, epithelial cell, prostate gland, PMID 24457600
CTNNA3 physically associates with PKP1 (physical association). two hybrid, PMID 17535849